Reaction: Reduced trypanothione + Enzyme-Glutathione-Phosphate-Glutathionylspermidine complex <-> Enzyme-Glutathione-Phosphate-Glutathionylspermidine-Trypanothione complex (SABIO-RK)

Trypanosoma brucei: trypanothione synthase (EC 6.3.1.9), tryS (Q8IEX1). Source: Dissecting the catalytic mechanism of Trypanosoma brucei trypanothione synthetase by kinetic analysis and computational modeling (PMID 23814051).
  Reduced trypanothione + Enzyme-Glutathione-Phosphate-Glutathionylspermidine complex => Enzyme-Glutathione-Phosphate-Glutathionylspermidine-Trypanothione complex